A KEGG ortholog group

Functional classification:
* KEGG Orthology (KO) > Brite Hierarchies > Protein families: genetic information processing > Chromosome and associated proteins
* Chromosome and associated proteins > Eukaryotic type > Gene silencing > Transposable elements

Name of this ortholog: nuclease HARBI1
KEGG ortholog K23222
Symbol: HARBI1
EC: 3.1.-.-

Genes in model organisms:
* Homo sapiens (human): HARBI1
* Mus musculus (house mouse): Harbi1
* Drosophila melanogaster (fruit fly): CG43088
* Rattus norvegicus (rat): Harbi1
* Danio rerio (zebrafish): harbi1, harbi2

References:
* Kapitonov VV and Jurka J. Harbinger transposons and an ancient HARBI1 gene derived from a transposase. DNA Cell Biol 23:311-24 (2004) doi:10.1089/104454904323090949
